RHEA:20964: L-kynurenine + 2-oxoglutarate = 4-(2-aminophenyl)-2,4-dioxobutanoate + L-glutamate

Left side:
- L-kynurenine [L-kynurenine zwitterion]: CHEBI:57959; formula C10H12N2O3, charge 0; SMILES Nc1ccccc1C(=O)C[C@H]([NH3+])C(=O)[O-]
- 2-oxoglutarate [2-oxoglutarate(2−)]: CHEBI:16810; formula C5H4O5, charge -2; SMILES O=C([O-])CCC(=O)C(=O)[O-]
Right side:
- 4-(2-aminophenyl)-2,4-dioxobutanoate: CHEBI:58147; formula C10H8NO4, charge -1; SMILES Nc1ccccc1C(=O)CC(=O)C(=O)[O-]
- L-glutamate [L-glutamate(1−)]: CHEBI:29985; formula C5H8NO4, charge -1; SMILES [NH3+][C@@H](CCC(=O)[O-])C(=O)[O-]
Reaction SMILES (left to right): NC1=CC=CC=C1C(=O)C[C@H]([NH3+])C(=O)[O-].O=C([O-])CCC(=O)C(=O)[O-]>>NC1=C(C(=O)CC(=O)C(=O)[O-])C=CC=C1.[NH3+][C@@H](CCC(=O)[O-])C(=O)[O-]
Status: approved, chemically balanced.
Cross-references: Reactome R-HSA-893583.3; EcoCyc 2.6.1.7-RXN; MetaCyc 2.6.1.7-RXN; KEGG R01956
Comment: RHEA:20964 part of RHEA:65560

Enzymes curated in Swiss-Prot (1 proteins, 1 organisms):
- Bos taurus (Bovine): GOT2, Aspartate aminotransferase, mitochondrial (P12344)

Literature: PMID:18620547, PMID:30873412, PMID:13449053, PMID:13357462, PMID:15364907, PMID:15556614
